Reaction: cis-(homo)3aconitate (MNXM5673) + H2O (WATER) = (-)threo-iso(homo)3citrate (MNXM726968)
Not balanced or not checked.
Compounds:
- cis-(homo)3aconitate (MNXM5673; chebi:72712), C9H9O6, charge -3, SMILES O=C([O-])/C=C(/CCCCC(=O)[O-])C(=O)[O-]
- H2O (WATER; mnx:WATER), H2O, charge 0, SMILES [H]O[H]
- (-)threo-iso(homo)3citrate (MNXM726968; biggM:tih3cit)

The same reaction in each source database:
- BiGG: (-)threo-iso(homo)3citrate = H2O H2O + Cis-(homo)3aconitate

Names: methanogen homoaconitase
EC numbers: 4.2.1.114 (methanogen homoaconitase)
Source identifiers: BiGG CH3ACH
MetaNetX MNXR150829
